Praziquantel
Homo sapiens, Comparative Toxicogenomics Database, MeSH D011223

Praziquantel results in increased expression of protein:
- IL5 (PMID 15213147)

Praziquantel results in increased activity of protein:
- TRPM8 (PMID 29054683)

Interactions in context:
- CYP1A2 protein affects the metabolism of Praziquantel (PMID 12920490)
- CYP2C19 protein affects the metabolism of Praziquantel (PMID 12920490)
- CYP3A4 protein affects the metabolism of Praziquantel (PMID 12920490)
- Praziquantel inhibits the reaction [SLC22A2 protein results in increased uptake of 4-(4-dimethylaminostyryl)-1-methylpyridinium] (PMID 21599003)
- Calcium deficiency inhibits the reaction [Praziquantel results in increased activity of TRPM8 protein] (PMID 29054683)
- Menthol inhibits the reaction [Praziquantel results in increased activity of TRPM8 protein] (PMID 29054683)
- N-(3-aminopropyl)-2-(((3-methylphenyl) methyl)oxy)-N-(2-thienylmethyl)benzamide hydrochloride salt inhibits the reaction [Praziquantel results in increased activity of TRPM8 protein] (PMID 29054683)
- N-(4-tert-butylphenyl)-4-(3-chloropyridin-2-yl)tetrahydropyrazine-1(2H)-carboxamide inhibits the reaction [Praziquantel results in increased activity of TRPM8 protein] (PMID 29054683)
- Praziquantel inhibits the reaction [Menthol results in increased activity of TRPM8 protein] (PMID 29054683)
- TRPM8 gene mutant form results in decreased susceptibility to Praziquantel (PMID 29054683)

Effects on cell and tissue processes:
- Calcium deficiency inhibits the reaction [[Praziquantel results in increased activity of TRPM8 protein] which results in increased positive regulation of calcium ion import across plasma membrane], in HEK293 Cells (PMID 29054683)
- [Praziquantel results in increased activity of TRPM8 protein] which results in increased positive regulation of calcium ion import across plasma membrane, in HEK293 Cells (PMID 29054683)
- Calcium deficiency inhibits the reaction [Praziquantel results in increased positive regulation of cytosolic calcium ion concentration], in HEK293 Cells (PMID 29054683)
- Menthol inhibits the reaction [[Praziquantel results in increased activity of TRPM8 protein] which results in increased positive regulation of cytosolic calcium ion concentration], in HEK293 Cells (PMID 29054683)
- N-(3-aminopropyl)-2-(((3-methylphenyl) methyl)oxy)-N-(2-thienylmethyl)benzamide hydrochloride salt inhibits the reaction [[Praziquantel results in increased activity of TRPM8 protein] which results in increased positive regulation of cytosolic calcium ion concentration], in HEK293 Cells (PMID 29054683)
- N-(3-aminopropyl)-2-(((3-methylphenyl) methyl)oxy)-N-(2-thienylmethyl)benzamide hydrochloride salt inhibits the reaction [Praziquantel results in increased positive regulation of cytosolic calcium ion concentration], in HEK293 Cells (PMID 29054683)
- N-(4-tert-butylphenyl)-4-(3-chloropyridin-2-yl)tetrahydropyrazine-1(2H)-carboxamide inhibits the reaction [[Praziquantel results in increased activity of TRPM8 protein] which results in increased positive regulation of cytosolic calcium ion concentration], in HEK293 Cells (PMID 29054683)
- N-(4-tert-butylphenyl)-4-(3-chloropyridin-2-yl)tetrahydropyrazine-1(2H)-carboxamide inhibits the reaction [Praziquantel results in increased positive regulation of cytosolic calcium ion concentration], in HEK293 Cells (PMID 29054683)
- Praziquantel inhibits the reaction [[Menthol results in increased activity of TRPM8 protein] which results in increased positive regulation of cytosolic calcium ion concentration], in HEK293 Cells (PMID 29054683)
- Praziquantel results in increased positive regulation of cytosolic calcium ion concentration, in HEK293 Cells (PMID 29054683)
- TRPM8 gene mutant form inhibits the reaction [Praziquantel results in increased positive regulation of cytosolic calcium ion concentration], in HEK293 Cells (PMID 29054683)
